Organism: Nitratiruptor sp. (strain SB155-2)

Sub-pathway: biotin from 7,8-diaminononanoate
Step 2 of 2: Biotin synthase, gene bioB (NIS_1653), UniProt A6Q5K0, EC 2.8.1.6
  (4R,5S)-dethiobiotin + (sulfur carrier)-SH + 2 reduced [2Fe-2S]-[ferredoxin] + 2 S-adenosyl-L-methionine = (sulfur carrier)-H + biotin + 2 5'-deoxyadenosine + 2 L-methionine + 2 oxidized [2Fe-2S]-[ferredoxin] [RHEA:22060]
  Cofactors: [4Fe-4S] cluster, [2Fe-2S] cluster
  Evidence for the pathway: by sequence model

Pathway: biotin biosynthesis (cofactor biosynthesis) in Nitratiruptor sp. (strain SB155-2).
